A KEGG ortholog group

Pathways
- Viral replication (map03240)

Functional classification
- KEGG Orthology (KO) > Brite Hierarchies > Viral protein families > Viral proteins
- Viral proteins > dsDNA viruses (phages) > Escherichia phage

This ortholog is Straboviridae DNA helicase loader.
KEGG ortholog K18949
Symbol: gp59

References
- Delagoutte E and von Hippel PH. Mechanistic studies of the T4 DNA (gp41) replication helicase: functional interactions of the C-terminal Tails of the helicase subunits with the T4 (gp59) helicase loader protein. J Mol Biol 347:257-75 (2005) doi:10.1016/j.jmb.2005.01.036
